A compound

Properties:
* Formula: C8H15NO5
* Exact mass: 205.095
* Mol weight: 205.2084

This compound is N-Acetyl-6-deoxy-L-altrosamine.
KEGG compound C22240
Also called: 2-Acetamido-2,6-dideoxy-L-altropyranose

Cross-references:
* PubChem: 405226431
* ChEBI: 181400
